Text mining of the figure suggests these Homo sapiens genes: JAK1, JAK3, STAT3

Caption: Oncogenic activation of the STAT3 pathway in T-cell lymphoma. Constitutive activation of STAT3 and STAT5, which can be driven by the common gamma chain (γc) receptor-dependent cytokines IL-2, -4, -7, -9, -15, and -21, is pervasive in diverse T-cell malignancies []. In PTCL and NKTCL, activating mutations in STAT3, JAK1, and JAK3, and loss of function mutations in SOCS-1 and p53 enhance oncogenic effects of STAT3 and STAT5 by promoting cancer cell survival, modulating the tumor microenvironment and facilitating tumor immune evasion [].
Paper: STAT3 Activation and Oncogenesis in Lymphoma. Fen Zhu, et al. Cancers (Basel). 2020 Jan;12(1):19. PMC7016717, Figure 3
Pathway figure: Oncogenic activation of the STAT3 pathway in T-cell lymphoma
